Regulated entity: PPM1B
Type: protein
Organism: Homo sapiens
Identifier: O75688
Protein name: Protein phosphatase 1B

Curated causal relations that act on it:
1. PKA (protein family: PRKACA, PRKACG, PRKACB) destabilizes PPM1B by phosphorylation at Ser195 (MIQRVNGsLAVSRAL).
  Evidence (PMID 23756813; Homo sapiens, HEK-293 cell): Collectively, these data suggest that PKA destabilizes PP2Cβ upon inflammatory stimuli via phosphorylation of Ser-195 in PP2Cβ.
  Evidence (PMID 23756813; Homo sapiens, HEK-293 cell): Here, we show that protein kinase A (PKA) phosphorylates the PP2Cβ, which was inhibited by PKA-specific inhibitor, H89. Mutation analysis of serine residues in PP2Cβ revealed that Ser-195 in PP2Cβ is phosphorylated by PKA. Importantly, PKA inhibition by H89 abrogated the Forskolin-induced destabilization of PP2Cβ against ubiquitin-dependent proteosomal degradation pathway.